L-tryptophan degradation via kynurenine pathway in Candida albicans (strain SC5314 / ATCC MYA-2876) (Yeast)

Class: Amino-acid degradation

Sub-pathway: L-kynurenine from L-tryptophan
Step 2 of 2: Kynurenine formamidase, gene BNA7 (CAALFM_C114270WA), UniProt Q59ZV4, EC 3.5.1.9
  N-formyl-L-kynurenine + H2O = L-kynurenine + formate + H(+) [RHEA:13009]
  Evidence for the pathway: by sequence model
